Organism: Staphylococcus aureus subsp. aureus N315
Source: RegPrecise 3
Regulator type: RNA regulatory element
Size: 1 genes in 1 operons
Method: comparative genomics reconstruction; positions are relative to the first gene's start codon

Regulated operons:
Operon glyS
  Element: AAAGCGAGTGACTAC... at -162 (score 12.9)
  glyS (SA1394): Glycyl-tRNA synthetase (EC 6.1.1.14)

Regulon: T-box(Gly) regulon
Biological process: Amino acid metabolism
Effector: Gly-tRNA
Regulator family: RF00230
Regulog: T-box(Gly) - Staphylococcaceae
